MNXR186202: reaction in the MetaNetX namespace

Reaction: C15812 (MNXM163766) + a [TusE sulfur carrier protein]-L-cysteine (MNXM22286) = a [TusE sulfur carrier protein]-S-sulfanylcysteine (MNXM22287) + an [L-cysteine desulfurase] (MNXM6308)
Not balanced or not checked.
Compounds:
- C15812 (MNXM163766; seedM:cpd14548)
- a [TusE sulfur carrier protein]-L-cysteine (MNXM22286; metacycM:TusE-L-cysteine), C3H5NOS*2, charge 0, SMILES [*]N[C@@H](CS)C([*])=O
- a [TusE sulfur carrier protein]-S-sulfanylcysteine (MNXM22287; metacycM:TusE-S-sulfanylcysteine), C3H5NOS2*2, charge 0, SMILES [*]N[C@@H](CSS)C([*])=O
- an [L-cysteine desulfurase] (MNXM6308; metacycM:L-Cysteine-Desulfurases), C3H5NOS*2, charge 0, SMILES [*]N[C@@H](CS)C([*])=O

The same reaction in each source database:
- ModelSEED rxn45270: C15812 + TusE-L-cysteine = L-Cysteine-Desulfurases + TusE-S-sulfanylcysteine
